B 581
Homo sapiens, Comparative Toxicogenomics Database, MeSH C088459

B 581 results in decreased activity of protein:
- NFKB1, RELA (PMID 12085227)

B 581 results in decreased phosphorylation of protein:
- NFKBIA (PMID 12085227)
